# EPS15
Type: protein
Organism: Homo sapiens
Identifier: P42566
Protein name: Epidermal growth factor receptor substrate 15

Targets:
EPS15 stabilizes AP-2/clathrin vescicle (complex) by binding. PMID 24789820
EPS15 down-regulates the activity of EGFR by binding. PMID 15383614